Organism: Homo sapiens

Regulation collected from pathway and interaction resources:
- PINK1 (Serine/threonine-protein kinase PINK1, mitochondrial) inhibits [this gene product] [PhosphoSite, SIGNOR; PMID 33113344]
- Signalling regulators without a cited paper, each activates [this gene product]: CAMKK2 [Wang]
- Binding partners, no direction known: ARL6IP1 [HINT, HuRI; PMID 25910212]; CMTM5 [HINT, HuRI; PMID 25910212]; FAM9B [HINT, IntAct; PMID 25910212, 25416956, 31515488]

Intercellular roles and location: intracellular

Target: TUFM
Identifier: P49411
Protein name: Elongation factor Tu, mitochondrial